# ARMT1
Organism: Homo sapiens
Identifier: Q9H993
Protein name: Damage-control phosphatase 1

Regulation collected from pathway and interaction resources:
AR (Androgen receptor) regulates transcription of ARMT1 [HTRIdb; PMID 20610535]
FOXP3 (Forkhead box protein P3) regulates transcription of ARMT1 [HTRIdb; PMID 20554955]
Binding partners, no direction known: PPP3CA [HuRI, IntAct; PMID 32296183]

Intercellular roles and location: intracellular